Pathway figure: Core of the Hippo pathway
Paper: YAP and TAZ: a nexus for Hippo signaling and beyond. Carsten Gram Hansen, et al. Trends Cell Biol. ;25(9):499-513. PMC4554827, Figure 1
Possible Homo sapiens genes, matched automatically to the figure's text: MAP4K4, MST1, SAV1, LATS1, LATS2, MOB1A, MOB1B, AREG, AMOTL2, BIRC5

Caption: The core of the Hippo pathway. The core components of the Hippo pathway comprise a regulatory serine–threonine kinase module and a transcriptional module. In mammals, this kinase module comprises two groups of kinases: mammalian STE20-like protein kinase 1 (MST1) (also known as STK4) and MST2 (also known as STK3) and large tumor suppressor 1 (LATS1) and LATS2 in combination with their activating adaptor proteins Salvador family WW domain-containing protein 1 (SAV1) and MOB kinase activator 1A/B (MOB1A/B), respectively. MAP4K4 has recently been identified as an alternative activator of LATS independent of MST. The transcriptional module comprises the transcriptional coactivators Yes-associated protein (YAP) and transcriptional coactivator with a PDZ-binding domain (TAZ) and several transcription factors, of which the most prominently studied are TEA domain family members 1–4 (TEAD1–4). In a classical view, when the upstream kinase module is activated, MST1/2 phosphorylates SAV1, MOB1A/B, and LATS1/2 to activate the LATS1/2 kinases, which in turn directly phosphorylate YAP and TAZ on multiple serine residues leading to cytoplasmic retention of YAP/TAZ via a 14-3-3 interaction. Furthermore, the phosphorylation of YAP/TAZ by LATS1/2 primes YAP/TAZ for proteasomal degradation. The requirement for MST1/2 to phosphorylate LATS1/2 is cell-type dependent, suggesting the existence of additional kinases (drawn as a question mark) that regulate the activating phosphorylation of LATS1/2. By contrast, when the kinase module is inactivated, hypophosphorylated YAP/TAZ translocate into the nucleus and induce target gene expression.
